MNXR158559: HMR 2670

Reaction: (R)-carnitine [side 1] + (11Z)-octadecenoylcarnitine [side 2] = (R)-carnitine [side 2] + (11Z)-octadecenoylcarnitine [side 1]
Mass and charge balanced. Transport between compartments.
Compounds:
- (R)-carnitine (MNXM1105737; chebi:16347), C7H15NO3, charge 0, SMILES C[N+](C)(C)C[C@H](O)CC(=O)[O-]
- (11Z)-octadecenoylcarnitine (MNXM727467; chebi:89742), C25H47NO4, charge 0, SMILES CCCCCC/C=C\CCCCCCCCCC(=O)OC(CC(=O)[O-])C[N+](C)(C)C

The same reaction in each source database:
- BiGG HMR_2670 (HMR 2670): L-Carnitine [mitochondrion] + Octadecenoylcarnitine(11) [cytosol] = L-Carnitine [cytosol] + Octadecenoylcarnitine(11) [mitochondrion]
